Common genes between enriched pathway sets of drugs and breast cancer
Predicting Potential Drugs for Breast Cancer based on miRNA and Tissue Specificity. Liang Yu, et al. Int J Biol Sci. 2018;14(8):971-982. PMC6036744, F4

The common genes between enriched pathway sets of drugs and breast cancer. The purple hexagon nodes represent the enriched pathways of a drug. The light green circular nodes represent breast cancer enriched pathways. The width of edges represents the number of common genes between two pathway sets. The wider the edge, the more the number of common genes. A. The common genes between enriched pathway sets of Eribulin mesylate and breast cancer. B. The common genes between enriched pathway sets of Tenecteplase and breast cancer. C. The common genes between enriched pathway sets of Pralatrexate and breast cancer.
